# MKRN1
Type: protein
Organism: Homo sapiens
Identifier: Q9UHC7
Protein name: E3 ubiquitin-protein ligase makorin-1

Targets:
1. MKRN1 destabilizes CDKN1A by polyubiquitination. PMID 19536131
2. MKRN1 destabilizes CDKN2A by polyubiquitination. PMID 23104211
3. MKRN1 destabilizes TERT by polyubiquitination. PMID 15805468
4. MKRN1 destabilizes TP53 by polyubiquitination at Lys292, Lys291. PMID 19536131
5. MKRN1 up-regulates the activity of PABPC1 by ubiquitination. PMID 31640799
6. MKRN1 up-regulates the activity of RPS10 by ubiquitination at Lys107. PMID 31640799
7. MKRN1 destabilizes PTEN by ubiquitination. PMID 26183061